Organism: Rhizobium etli (strain ATCC 51251 / DSM 11541 / JCM 21823 / NBRC 15573 / CFN 42)

Sub-pathway: protoheme from protoporphyrin-IX
Step 1 of 1: Ferrochelatase, gene hemH (RHE_CH03556), UniProt Q2K4C4, EC 4.98.1.1
  heme b + 2 H(+) = protoporphyrin IX + Fe(2+) [RHEA:22584]
  Location: Cytoplasm
  Function: Catalyzes the ferrous insertion into protoporphyrin IX.
  Evidence for the pathway: by sequence model

Pathway: protoheme biosynthesis (porphyrin-containing compound metabolism) in Rhizobium etli (strain ATCC 51251 / DSM 11541 / JCM 21823 / NBRC 15573 / CFN 42).
